1-(9Z-octadecenoyl)-sn-glycero-3-phosphocholine(in) + Na(+)(in) = 1-(9Z-octadecenoyl)-sn-glycero-3-phosphocholine(out) + Na(+)(out)
Rhea reaction RHEA:43856

Left side:
- 1-(9Z-octadecenoyl)-sn-glycero-3-phosphocholine [1-O-oleoyl-sn-glycero-3-phosphocholine] (inside): CHEBI:28610; formula C26H52NO7P, charge 0; SMILES CCCCCCCC/C=C\CCCCCCCC(=O)OC[C@@H](O)COP(=O)([O-])OCC[N+](C)(C)C
- Na(+) [sodium(1+)] (inside): CHEBI:29101; formula Na, charge 1; SMILES [Na+]
Right side:
- 1-(9Z-octadecenoyl)-sn-glycero-3-phosphocholine [1-O-oleoyl-sn-glycero-3-phosphocholine] (outside): CHEBI:28610; formula C26H52NO7P, charge 0; SMILES CCCCCCCC/C=C\CCCCCCCC(=O)OC[C@@H](O)COP(=O)([O-])OCC[N+](C)(C)C
- Na(+) [sodium(1+)] (outside): CHEBI:29101; formula Na, charge 1; SMILES [Na+]
Reaction SMILES (left to right): CCCCCCCC/C=C\CCCCCCCC(=O)OC[C@@H](O)COP(=O)([O-])OCC[N+](C)(C)C.[Na+]>>CCCCCCCC/C=C\CCCCCCCC(=O)OC[C@@H](O)COP(=O)([O-])OCC[N+](C)(C)C.[Na+]
Status: approved, transport across a membrane, chemically balanced.
Specific form of: a 1-acyl-sn-glycero-3-phosphocholine(in) + Na(+)(in) = a 1-acyl-sn-glycero-3-phosphocholine(out) + Na(+)(out) (RHEA:44376)

Enzymes curated in Swiss-Prot (6 proteins, 5 organisms):
- Homo sapiens (Human): MFSD2A, Sodium-dependent lysophosphatidylcholine symporter 1 (Q8NA29; experimental; PMID:24828040)
- Mus musculus (Mouse): Mfsd2a, Sodium-dependent lysophosphatidylcholine symporter 1 (Q9DA75; experimental; PMID:24828040)
- Danio rerio (Zebrafish) (Brachydanio rerio): mfsd2aa, Sodium-dependent lysophosphatidylcholine symporter 1-A (Q5U3U7; by similarity); mfsd2ab, Sodium-dependent lysophosphatidylcholine symporter 1-B (Q6DEJ6; by similarity)
- Gallus gallus (Chicken): MFSD2A, Sodium-dependent lysophosphatidylcholine symporter 1 (F1NCD6; by similarity)
- Xenopus tropicalis (Western clawed frog) (Silurana tropicalis): mfsd2a, Sodium-dependent lysophosphatidylcholine symporter 1 (Q0IHM1; by similarity)

Literature: PMID:24828044
